Curated chemical-gene interactions, Comparative Toxicogenomics Database
Organism: Homo sapiens

The compound results in increased expression of protein:
- CAT (PMID 24999230)

The compound results in increased activity of protein:
- ESR1 (PMID 29277902)

Interactions in context:
- PON1 protein polymorphism affects the susceptibility to the compound (PMID 31035247)
- XRCC1 protein polymorphism affects the susceptibility to the compound (PMID 31035247)

Effects on cell and tissue processes:
- the compound affects glutathione metabolic process, in Epithelial Cells, Cell Line, Tumor (PMID 24999230)
- [the compound affects glutathione metabolic process] which results in increased abundance of Glutathione, in Epithelial Cells, Cell Line, Tumor (PMID 24999230)
- [[acetamiprid co-treated with the compound] results in increased negative regulation of transferase activity] which results in decreased glutathione transferase activity, in Trophoblasts, Cell Line, Transformed (PMID 31935421)
- [acetamiprid co-treated with the compound] results in increased lipid oxidation, in Trophoblasts, Cell Line, Transformed (PMID 31935421)
- [[acetamiprid co-treated with the compound] results in increased lipid oxidation] which results in increased abundance of Thiobarbituric Acid Reactive Substances, in Trophoblasts, Cell Line, Transformed (PMID 31935421)
- Acetylcysteine inhibits the reaction [[acetamiprid co-treated with the compound] results in increased lipid oxidation], in Trophoblasts, Cell Line, Transformed (PMID 31935421)
- Acetylcysteine inhibits the reaction [[[acetamiprid co-treated with the compound] results in increased lipid oxidation] which results in increased abundance of Thiobarbituric Acid Reactive Substances], in Trophoblasts, Cell Line, Transformed (PMID 31935421)
- [acetamiprid co-treated with the compound] results in increased negative regulation of superoxide dismutase activity, in Trophoblasts, Cell Line, Transformed (PMID 31935421)
- [acetamiprid co-treated with the compound] results in increased negative regulation of transferase activity, in Trophoblasts, Cell Line, Transformed (PMID 31935421)
- [acetamiprid co-treated with the compound] results in increased positive regulation of apoptotic process, in Trophoblasts, Cell Line, Transformed (PMID 31935421)
- the compound results in increased positive regulation of apoptotic process, in Epithelial Cells, Cell Line, Tumor (PMID 24999230)
- the compound results in increased positive regulation of apoptotic process, in Cheek, Mouth Mucosa (PMID 31035247)
- the compound results in increased positive regulation of reactive oxygen species biosynthetic process, in Epithelial Cells, Cell Line, Tumor (PMID 24999230)

Compound: Agrochemicals (MeSH D016573)
